Pathway figure: Trends in Seaweed Extract Based Biostimulants: Manufacturing Process and Beneficial Effect on Soil-Plant Systems
Paper: Trends in Seaweed Extract Based Biostimulants: Manufacturing Process and Beneficial Effect on Soil-Plant Systems. Mohammed EL Mehdi EL Boukhari, et al. Plants (Basel). 2020 Mar;9(3):359. PMC7154814, F5

Caption: Conceptual illustration highlighting plausible mechanisms of action of seaweed extract with respect to fungal and bacterial disease control: seaweed extract may affect directly pathogen agents or indirectly through eliciting the plant defense machinery Such elicitation occurs via the up regulation of several defense genes, thus positively affecting specific metabolic pathways, namely the phenylpropanoid pathway, which induce the biosynthesis of several secondary metabolites involved in disease suppression. JA: Jasmonic acid, SA: Salycilic acid, PAL: Phenylalanine ammonia-lyase, CHS: Chalcone synthase, CHR: Chalcone reductase, IFS: Isoflavone synthase, IFR: Isoflavone reductase.
